2-hydroxyestradiol
Rattus norvegicus, Comparative Toxicogenomics Database, MeSH C001390

2-hydroxyestradiol binds to protein:
- Ar (PMID 14565775)

Interactions in context:
- 2-hydroxyestradiol inhibits the reaction [Estradiol results in increased expression of CKB] (PMID 10030690)
- COMT protein results in increased methylation of 2-hydroxyestradiol (PMID 11160877)
- 2-hydroxyestradiol inhibits the reaction [16 alpha-iodoestradiol binds to ESR2 protein] (PMID 9048584)
